MNXR204907: reaction in the MetaNetX namespace

Reaction: galactitol (MNXM1233) [side 1] + phosphoenolpyruvate (MNXM73) [side 2] = Galactitol 1-phosphate (MNXM1560612) [side 2] + pyruvate (MNXM23) [side 2]
Mass and charge balanced. Transport between compartments.
Compounds:
- galactitol (MNXM1233; chebi:16813), C6H14O6, charge 0, SMILES OC[C@@H](O)[C@H](O)[C@H](O)[C@@H](O)CO
- phosphoenolpyruvate (MNXM73; chebi:58702), C3H2O6P, charge -3, SMILES C=C(OP(=O)([O-])[O-])C(=O)[O-]
- Galactitol 1-phosphate (MNXM1560612; vmhM:galt1p), C6H13O9P, charge -2, SMILES O=P([O-])([O-])OC[C@@H](O)[C@H](O)[C@H](O)[C@@H](O)CO
- pyruvate (MNXM23; chebi:15361), C3H3O3, charge -1, SMILES CC(=O)C(=O)[O-]

The same reaction in each source database:
- VMH GALTpts: Phosphoenolpyruvate [cytosol] + galactitol [extracellular] => Pyruvate [cytosol] + Galactitol 1-phosphate [cytosol]
- VMH GALTptspp: Phosphoenolpyruvate [cytosol] + galactitol [periplasm] => Pyruvate [cytosol] + Galactitol 1-phosphate [cytosol]
